# PDK3
Organism: Homo sapiens
Modification: phosphorylation
Protein name: [Pyruvate dehydrogenase (acetyl-transferring)] kinase isozyme 3, mitochondrial

Substrates and sites (the sources may list a subunit or partner of the modifying enzyme):
- PDHA1: Ser232 [HPRD, KEA, SIGNOR; PMID 15302935, 18088087, 18212344, 18691976, 18767875, 19415658, 20058876, 20068231, 20166139, 11486000, 12676647, 17081983, 82003483, 11485553]; Ser270 [HPRD, PhosphoSite, phosphoELM]; Ser293 [HPRD, KEA, PhosphoNetworks, PhosphoSite, SIGNOR, phosphoELM; PMID 11485553, 11486000, 12676647, 18212344, 18691976, 18767875, 19415658, 20166139, 15302935, 16436377, 17081983, 17474719, 7273851, 82003483]; Ser300 [KEA, PhosphoNetworks, PhosphoSite, SIGNOR, phosphoELM; PMID 11486000, 15302935, 16436377, 17081983, 7273851]; Ser331 [HPRD, PhosphoSite, phosphoELM]; Ser338 [HPRD, PhosphoSite, phosphoELM]
- PDHA2: Ser291 [HPRD, PhosphoSite, SIGNOR, phosphoELM; PMID 16436377]; Ser298 [HPRD, PhosphoSite, phosphoELM]